Relations of Homo sapiens OR2S2 in Comparative Toxicogenomics Database, through Pathway Commons

OR2S2 is affected by Resveratrol [PMID 23557933]; bisphenol A [PMID 31601247]; copper(II) sulfate [PMID 19549813]; crocidolite asbestos [PMID 17331233]; fulvestrant [PMID 31601247].